RNF10 and USP10 mediate monoubiquitination and deubiquitination of RPS2/us5 and RPS3/us3 in response to ribosome stalling, respectively (Human)
GO-CAM causal activity model. Organism: Homo sapiens.

Activities in causal order:
1. cysteine-type deubiquitinase activity, enabled by USP10 [direct assay: PMID 34348161, PMID 34469731]
   input: RPS2 [PMID 34348161, PMID 34469731]; RPS3 [PMID 34348161, PMID 34469731]
   occurs in: cytosolic ribosome [PMID 34348161, PMID 34469731]
   part of: monoubiquitinated protein deubiquitination [PMID 34348161, PMID 34469731]
   directly negatively regulates (-) step 3 (RNF10 ubiquitin protein ligase activity) [direct assay: PMID 34348161, PMID 34469731]
2. ATP hydrolysis activity, enabled by ASCC3 [direct assay: PMID 36302773]
   occurs in: cytosolic ribosome [PMID 36302773]
   part of: rescue of stalled cytosolic ribosome (part of ribosome disassembly) [PMID 36302773]
   directly positively regulates (+) step 3 (RNF10 ubiquitin protein ligase activity) [direct assay: PMID 36302773]
3. ubiquitin protein ligase activity, enabled by RNF10 [direct assay: PMID 34348161]
   input: RPS2 [PMID 34348161]; RPS3 [PMID 34348161]
   occurs in: cytosolic ribosome [PMID 34348161]
   part of: protein monoubiquitination (part of ribosome-associated ubiquitin-dependent protein catabolic process) [PMID 34348161]

Gene products: ASCC3, RNF10, RPS2, RPS3, USP10